Reaction class: C1b-C2b:*-*:C1d+C5a-C2c+C5a; C1d-C2c:O1a-*:C1b+C1b+C1b-C1b+C1b+C2b
KEGG reaction class RC00941 (atom-type changes at the reaction centre, the different atoms and the matched atoms)

Substrate-product pairs
- 3-(4-Methylpent-3-en-1-yl)pent-2-enedioyl-CoA / 3-Hydroxy-3-(4-methylpent-3-en-1-yl)glutaryl-CoA

Reactions
- 3-Hydroxy-3-(4-methylpent-3-en-1-yl)glutaryl-CoA <=> 3-(4-Methylpent-3-en-1-yl)pent-2-enedioyl-CoA + H2O (R03493)

Pathways
- Pinene, camphor and geraniol degradation (rn00907)
- Microbial metabolism in diverse environments (rn01120)

Orthologs
- isohexenylglutaconyl-CoA hydratase [EC:4.2.1.57] (K13779)
